PpGpp biosynthesis in Haemophilus influenzae (strain ATCC 51907 / DSM 11121 / KW20 / Rd)

Class: Purine metabolism

Sub-pathway: ppGpp from GDP
Step 1 of 1: Guanosine-3',5'-bis(diphosphate) 3'-pyrophosphohydrolase, gene spoT (HI_1741), UniProt P43811, EC 3.1.7.2
  guanosine 3',5'-bis(diphosphate) + H2O = GDP + diphosphate + H(+) [RHEA:14253]
  Cofactors: Mn(2+)

Sub-pathway: ppGpp from GTP
Step 1 of 2: GTP pyrophosphokinase, gene relA (HI_0334), UniProt P44644, EC 2.7.6.5
  GTP + ATP = guanosine 3'-diphosphate 5'-triphosphate + AMP [RHEA:22088]
  Function: In eubacteria ppGpp (guanosine 3'-diphosphate 5'-diphosphate) is a mediator of the stringent response that coordinates a variety of cellular activities in response to changes in nutritional abundance. This enzyme catalyzes the formation of pppGpp which is then hydrolyzed to form ppGpp (By similarity).
